Reaction: UDPglucuronate + Bilirubin <-> UDP + Bilirubin C12-monoglucuronide (SABIO-RK)

Homo sapiens: glucuronosyltransferase (EC 2.4.1.17), UGT1A1 (P22309). Source: Influence of mutations associated with Gilbert and Crigler-Najjar type II syndromes on the glucuronidation kinetics of bilirubin and other UDP-glucuronosyltransferase 1A substrates (PMID 18004206).
  Bilirubin + UDPglucuronate => UDP + Bilirubin C12-monoglucuronide; rate law Allosteric feedback inhibition; recombinant; pH 7.4, 37 °C; concentration(UDPglucuronate) 0.005 M, Vmax/Km(Bilirubin) 0.01807 l g^-1 s^-1, Vmax 6.15e-09 ± 3.333e-11 mol s^-1 g^-1, concentration(unknown compound) 0.05 mg/ml, concentration(Bilirubin) 1e-07 to 1e-05 M, Km(Bilirubin) 3.4e-07 ± 1e-08 M, Ki(Bilirubin) 3.7e-05 ± 1e-06 M
  UDPglucuronate + Bilirubin => Bilirubin C12-monoglucuronide + UDP